Organism: Escherichia coli K-12
EC: 1.2.1.39
Copies in the complex: 2

Reactions catalysed
Phenylacetaldehyde + NAD + Water => NADH + Hydrogen Ion + Phenylacetic acid

Function
Acts almost equally well on phenylacetaldehyde, 4-hydroxyphenylacetaldehyde and 3,4-dihydroxyphenylacetaldehyde.

Enzyme or complex: phenylacetaldehyde dehydrogenase (Phenylacetaldehyde dehydrogenase, feaB, UniProt P80668)